Protoporphyrin-IX biosynthesis in Shewanella baltica (strain OS155 / ATCC BAA-1091)

Class: Porphyrin-containing compound metabolism

Sub-pathway: 5-aminolevulinate from L-glutamyl-tRNA(Glu)
Step 1 of 2: Glutamyl-tRNA reductase, gene hemA (Sbal_0695), UniProt A3D0G0, EC 1.2.1.70
  (S)-4-amino-5-oxopentanoate + tRNA(Glu) + NADP(+) = L-glutamyl-tRNA(Glu) + NADPH + H(+) [RHEA:12344]
  Function: Catalyzes the NADPH-dependent reduction of glutamyl-tRNA(Glu) to glutamate 1-semialdehyde (GSA).
  Evidence for the pathway: by sequence model
Step 2 of 2: Glutamate-1-semialdehyde 2,1-aminomutase, gene hemL (Sbal_1159), UniProt A3D1R5, EC 5.4.3.8
  (S)-4-amino-5-oxopentanoate = 5-aminolevulinate [RHEA:14265]
  Cofactors: pyridoxal 5'-phosphate
  Location: Cytoplasm
  Evidence for the pathway: by sequence model

Sub-pathway: coproporphyrinogen-III from 5-aminolevulinate
Step 2 of 4: Porphobilinogen deaminase, gene hemC (Sbal_4000), UniProt A3D9Q4, EC 2.5.1.61
  4 porphobilinogen + H2O = hydroxymethylbilane + 4 NH4(+) [RHEA:13185]
  Cofactors: dipyrromethane
  Function: Tetrapolymerization of the monopyrrole PBG into the hydroxymethylbilane pre-uroporphyrinogen in several discrete steps.
  Evidence for the pathway: by sequence model
Step 4 of 4: Uroporphyrinogen decarboxylase, gene hemE (Sbal_0413), UniProt A3CZN2, EC 4.1.1.37
  uroporphyrinogen III + 4 H(+) = coproporphyrinogen III + 4 CO2 [RHEA:19865]
  Location: Cytoplasm
  Evidence for the pathway: by sequence model

Sub-pathway: protoporphyrinogen-IX from coproporphyrinogen-III (O2 route)
Step 1 of 1: Oxygen-dependent coproporphyrinogen-III oxidase, gene hemF (Sbal_0038), UniProt A3CYL1, EC 1.3.3.3
  coproporphyrinogen III + O2 + 2 H(+) = protoporphyrinogen IX + 2 CO2 + 2 H2O [RHEA:18257]
  Cofactors: a divalent metal cation
  Location: Cytoplasm
  Function: Involved in the heme biosynthesis. Catalyzes the aerobic oxidative decarboxylation of propionate groups of rings A and B of coproporphyrinogen-III to yield the vinyl groups in protoporphyrinogen-IX.
  Evidence for the pathway: by sequence model
